A drug

[Properties]
  Formula: C7H10N2OS
  Exact mass: 170.0514
  Mol weight: 170.23

[Efficacy]
  Antithyroid, Thyroid hormone synthesis inhibitor

[Diseases]
  Graves' disease
  Hyperthyroidism

[Targets]
  TPO
  DIO1
  DIO2

[Pathways of the targets]
  Thyroid hormone synthesis (hsa04918)
  Thyroid hormone signaling pathway (hsa04919)
  Autoimmune thyroid disease (hsa05320)

[Networks]
  TRH-TSH-TH signaling (nt06322)

[Class]
  Hormonal agent
  DG01934  Antithyroid agent

The drug described above: Propylthiouracil (JP18/USP/INN)
KEGG drug D00562

[Classification]
  Anatomical Therapeutic Chemical (ATC) classification > H SYSTEMIC HORMONAL PREPARATIONS, EXCL. SEX HORMONES AND INSULINS > H03 THYROID THERAPY > H03B ANTITHYROID PREPARATIONS > H03BA Thiouracils > H03BA02 Propylthiouracil
  USP drug classification > Hormonal Agents, Suppressant (Thyroid) > Antithyroid Agents > Propylthiouracil
  Therapeutic category of drugs in Japan > 2  Agents affecting individual organs > 24  Hormones > 243  Thyroid and parathyroid hormone preparations > 2432  Antithyroid hormones
  Drug groups > Hormonal agent > DG01934  Antithyroid agent
  Target-based classification of drugs > Enzymes > Oxidoreductases (EC1) > Peroxidase > TPO
  Target-based classification of drugs > Enzymes > Oxidoreductases (EC1) > Thyroxine 5'-deiodinase > DIO1
  Target-based classification of drugs > Enzymes > Oxidoreductases (EC1) > Thyroxine 5'-deiodinase > DIO2
  Drugs listed in the Japanese Pharmacopoeia > Chemicals

[Comment]
  Same as: C07569
  Therapeutic category: 2432
  ATC code: H03BA02
  Product: D00562<JP/US>

[Cross-references]
  CAS: 51-52-5
  PubChem: 7847628
  PDB-CCD: 3CJ[PDBj]
  LigandBox: D00562
  NIKKAJI: J1.363C
